TRANSCRIPTION FACTOR COMPLEX
Organism: Homo sapiens
Source: DGIdb, category

Members (203):
- AATF, ABT1, AHR, AJUBA, ALX4, ANHX, ANKRD1, ARID5A, ARNT2, ASCC1, ATF7IP, ATF7IP2, BARX2, BEX1, BSX, CDK2, CDK4, CEBPA, CREBBP, CREG1, CTNNB1, DACH1, DACH2, DDIT3, DHRS7B, DMBX1, EP300, EPAS1, ESR1, FIGLA, FLYWCH1, FOXE3, FOXF1, FOXF2, FOXH1, GATA1, GATA2, GATA6, GCM1, GFI1B, GPS2, GSC, HAND2, HAX1, HCLS1, HDAC9, HELT, HES6, HMGA1, HNF1B
- HOXA10, HOXA11, HOXA9, HOXB13, HOXD12, IVNS1ABP, JUN, JUNB, JUND, KAT5, KDM1A, KLF4, KLF5, LBX1, LDB1, LDB2, LEF1, LHX1, LHX3, LIMD1, LMO2, LMO4, MED17, MED23, MED25, MED27, MED7, MEF2A, MEF2B, MEIS1, MIDEAS, MLXIPL, MSX1, MSX2, MTA2, MYOD1, MYOG, NAA15, NAA16, NCOA1, NCOA2, NCOA6, NFAT5, NFATC1, NFATC2, NFATC3, NFATC4, NFKB1, NHLH2, NKX2-1
- NKX2-5, NPAS4, NR1I2, NR2E3, NR4A1, NR4A2, NR4A3, NR6A1, ONECUT3, PARP1, PBX2, PBX3, PBXIP1, PDLIM1, PITX1, PITX2, PKNOX1, PMF1, POU2F3, POU3F1, POU3F2, POU4F2, PRKDC, PROP1, PTF1A, PTOV1, RARA, RARG, RBL1, RBL2, RBM14, RBPJL, RCOR1, RCOR2, RCOR3, RELA, RFX3, RIOX2, RUNX2, RXRA, SATB2, SCX, SIX1, SIX2, SIX3, SIX4, SIX5, SIX6, SKI, SKIL
- SKOR1, SKOR2, SMAD2, SMAD3, SMAD4, SNAI3, SNF8, SOX14, SOX15, SOX17, SOX18, SOX2, SOX4, SOX8, SOX9, SPI1, SSBP3, STAT3, SUB1, TAF1, TAF7, TAL1, TBL1Y, TBX2, TBX5, TCF12, TCF21, TCF3, TCF4, TEAD1, TEAD2, TEAD3, TEAD4, TFAP2D, TFDP3, TLE1, TLE2, TLE3, TLE4, TLE6, TLE7, TP53, TRERF1, USF1, WTIP, WWTR1, XRCC6, YY1, YY2, ZFHX3
- ZFP42, ZFPM1, ZNF541